A KEGG ortholog group

Pathways:
- Photosynthesis (map00195)
- Metabolic pathways (map01100)

Functional classification:
- KEGG Orthology (KO) > Brite Hierarchies > Protein families: metabolism > Photosynthesis proteins
- Photosynthesis proteins > Photosystem and electron transport system > Photosystem II (P680 chlorophyll a) [OT] > Other subunits in plants

This ortholog is photosystem II 10kDa protein.
KEGG ortholog K03541
Symbol: psbR

Genes in model organisms:
- Arabidopsis thaliana (thale cress): PSBR
- Oryza sativa japonica (Japanese rice): 107276047, 4342395, 4344899
